Interleukin-17B complex
Organism: Homo sapiens
Complex Portal accession: CPX-9302
Also called: ZCYTO7 complex; IL17B complex; NIRF complex
Assembly: Homodimer

A proinflammatory cytokine. Member of the IL17 family which consists of six structurally related cytokines: IL17A (CPX-9301), IL17B (this complex), IL17C (CPX-9305), IL17D, IL25 (CPX-9306) and IL17F (CPX-9303). Expressed by CD4+ type 17 helper cells and Tc17 cells, IL17 is also produced by several innate immune cells. Unrestrained IL17 signalling is associated with autoimmune diseases and cancer progression, but it is also crucial for protection from fungal and bacterial infections, including the commensal Candida albicans and Klebsiella pneumoniae. Both IL17B and IL25 promote IL33-driven (O95760) type 2 immune responses, but perform contradictory roles in colitis; IL-25 is pathogenic and IL17B is protective. IL17B is thought to inhibit IL25 binding to IL17RA:IL17RB expressed on epithelial cells thereby limiting IL25 induced IL6 production by colonic epithelial cells.

Properties: IL-17B a 20.4 kDa, 180 amino acid glycoprotein shares the greatest homology with IL17D, with 27% sequence identity. IL17B and IL25 mediate their effects utilising the same receptor (IL17RA:IL17RB). Each protein chain of the dimer consists of two beta-hairpins Strands 1 and 2 of each molecule form the external beta-hairpin, and strands 3 and 4 the internal beta-hairpin which forms a major part of the dimer interface. The unstructured N-terminal region of one chain is tethered to the second beta-hairpin of the adjacent chain by two conserved interchain disulphide bonds.

Gene Ontology: interleukin-17 receptor activity (GO:0030368); extracellular space (GO:0005615); T-helper 17 type immune response (GO:0072538)

Components:
- IL17B (Interleukin-17B, UniProt Q9UHF5), 2 copies

Disease: Breast cancer [MONDO:0007254]: A primary or metastatic malignant neoplasm involving the breast. The vast majority of cases are carcinomas arising from the breast parenchyma or the nipple. Malignant breast neoplasms occur more frequently in females than in males.; Pancreatic cancer [MONDO:0009831]: A malignant neoplasm involving the pancreas.
Evidence: biological system reconstruction evidence based on inference from background scientific knowledge used in manual assertion (ECO:0005547)
References: PMID 28254169, PMID 31745337, PMID 32373132, PMID 30770417